Causal activity model. Organism: Saccharomyces cerevisiae S288C.

1. stalled ribosome sensor activity, enabled by HEL2 [PMID 32615089]
   occurs in: cytosolic ribosome [PMID 32615089]
   part of: rescue of stalled cytosolic ribosome [PMID 32615089]
   directly positively regulates (+) step 2 (MAG2 ubiquitin protein ligase activity) [PMID 32615089]
2. ubiquitin protein ligase activity, enabled by MAG2 [PMID 30893611]
   input: RPS3 [PMID 30893611]
   occurs in: cytosolic ribosome [PMID 30893611]
   part of: protein monoubiquitination (part of nonfunctional rRNA decay) [PMID 30893611]
   directly positively regulates (+) step 4 (HEL2 ubiquitin protein ligase activity) [PMID 30893611]; step 3 (RSP5 ubiquitin protein ligase activity) [PMID 30893611]
3. ubiquitin protein ligase activity, enabled by RSP5 [PMID 30893611]
   input: RPS3 [PMID 30893611]
   occurs in: cytosolic ribosome [PMID 30893611]
   part of: protein K63-linked ubiquitination (part of nonfunctional rRNA decay) [PMID 30893611]
4. ubiquitin protein ligase activity, enabled by HEL2 [PMID 30893611]
   input: RPS3 [PMID 30893611]
   occurs in: cytosolic ribosome [PMID 30893611]
   part of: protein K63-linked ubiquitination (part of nonfunctional rRNA decay) [PMID 30893611]

Gene products: HEL2, MAG2, RPS3, RSP5

Model: 18S rRNA degradation in response to ribosome collision by HEL2, leading to ubiquitination of RPS3/uS3 by MAG2, RSP5 and HEL2 and rRNA degradation (S.cerevisiae).